MNXR165928: protein-arginine deiminase

Reaction: L-arginyl-[protein] (MNXM1090164) + H2O (WATER) = L-citrullyl-[protein] (MNXM1090168) + NH4(+) (MNXM729302)
Not balanced or not checked.
Compounds:
- L-arginyl-[protein] (MNXM1090164; rheaG:10532)
- H2O (WATER; mnx:WATER), H2O, charge 0, SMILES [H]O[H]
- L-citrullyl-[protein] (MNXM1090168; rheaG:10588)
- NH4(+) (MNXM729302; chebi:28938), H4N, charge 1, SMILES [H][N+]([H])([H])[H]
EC numbers: 3.5.3.15 (protein-arginine deiminase)

The same reaction in each source database:
- Rhea 18089: L-arginyl-[protein] + H2O = L-citrullyl-[protein] + NH4(+)
